Organism: Vibrio fischeri ES114
Source: RegPrecise 3
Regulator type: Transcription factor
Regulation mode: repressor (activator)
Size: 70 genes in 24 operons
Method: comparative genomics reconstruction; positions are relative to the first gene's start codon

Regulated operons:
- hutW-huvX-hutZ. Site: TAATGAGATCAATTATCAATT at -100 (score 5.7). Genes: hutW (VF_1226): Radical SAM family protein HutW, similar to coproporphyrinogen III oxidase, oxygen-independent, associated with heme uptake; huvX (VF_1227): Putative heme iron utilization protein; hutZ (VF_1228): Pyridoxamine 5'-phosphate oxidase-related putative heme iron utilization protein # hutZ.
- irpA. Sites: AAATGATAAGGATTTGCATTT at -132 (score 5.4); AAATAAAAATTATTATCATTA at -87 (score 5.9). Genes: irpA (VF_1190): Iron-regulated protein A precursor.
- COG3315. Sites: AAGTGGTAATGATAGTTATTA at -53 (score 4.4); TAATGATAGTTATTATCATTT at -47 (score 5.9). Genes: COG3315 (VF_2441): O-Methyltransferase involved in polyketide biosynthesis.
- nrfA. Site: AAATAAGAATCATTCTTAATA at -226 (score 5.6). Genes: nrfA (VF_1554): Formate-dependent nitrite reductase, periplasmic cytochrome c552 subunit.
- PF10952. Site: AATTGATAATAATTCTCAGTT at -70 (score 5.8). Genes: PF10952 (VF_0927): Protein of unknown function (DUF2753).
- vctP-vctD-vctB-vctC-viuB. Sites: TAATAATAACCATTTTCATTA at -65 (score 5.6); AAATACGAATAGTTATCACTT at -34 (score 5.4). Genes: vctP (VF_A0827): iron(III) ABC transporter, periplasmic iron-compound-binding protein; vctD (VF_A0826): Iron(III) ABC transporter, permease protein; vctB (VF_A0825): Iron(III) ABC transporter, permease protein; vctC (VF_A0824): Iron(III) ABC transporter, ATP-binding protein; viuB (VF_A0823): Siderophore-interacting protein ViuB.
- hutA. Sites: AAATGAAAATGATAGTAATTA at -81 (score 4.4); AAATGATAGTAATTATCATTC at -75 (score 5.6); TAGTAATTATCATTCGTAATA at -69 (score 4.4). Genes: hutA (VF_1234): TonB-dependent heme and hemoglobin receptor HutA ; TonB-dependent hemin , ferrichrome receptor.
- PF11449. Sites: AAATGATAGTTGATAATAATT at -72 (score 4.6); AGTTGATAATAATTCTCATTT at -65 (score 5.8); TACTAATAATCATTCGCATTT at -39 (score 5.3). Genes: PF11449 (VF_A0848): Predicted manganese transporter, 11 TMS.
- VCA1041. Site: AATTGATAATGTTTATCATTT at -59 (score 5.8). Genes: VCA1041 (VF_1056): Phosphomannomutase.
- fhuC-fhuD-fhuB. Sites: GAATAAAAATAATTATCATTA at -31 (score 5.6); AAATAATTATCATTAACATTT at -25 (score 5). Genes: fhuC (VF_A0158): ABC-type cobalamin/Fe3+-siderophores transport system, ATPase component; fhuD (VF_A0159): ABC-type Fe3+-hydroxamate transport system, periplasmic component; fhuB (VF_A0160): ABC-type Fe3+-siderophore transport system, permease component.
- fhuE-PF11932-exbB1-exbB2-exbD2-tonB-VC1543. Site: AAATGGTAACAATTATCATTT at -83 (score 5.9). Genes: fhuE (VF_A0191): Putative ferrichrome-iron receptor; PF11932 (VF_A0192): hypothetical protein; exbB1 (VF_A0193): Biopolymer transport protein ExbB-related protein; exbB2 (VF_A0194): TonB system transport protein ExbB2; exbD2 (VF_A0195): TonB system transport protein ExbD2; tonB (VF_A0196): Periplasmic protein TonB; VC1543 (VF_A0197): TPR domain protein, putative component of TonB system.
- PF07690. Sites: AAATGTTAATGATAATTATTT at -82 (score 5); TAATGATAATTATTTTTATTC at -76 (score 5.6). Genes: PF07690 (VF_A0157): MFS transporter.
- fhuA-fhuC-fhuD. Site: GCAAGAGAATCATTCTCATTT at -55 (score 4.7). Genes: fhuA (VF_A0784): TonB-dependent outer membrane receptor for iron siderophores; fhuC (VF_A0783): Ferrichrome transport ATP-binding protein FhuC; fhuD (VF_A0782): Ferrichrome-binding periplasmic protein precursor (TC 3.A.1.14.3).
- VV1_2646-pqiA-pqiB. Sites: AGATAATAATAGGAATCATTA at -26 (score 4.4); TAATAGGAATCATTATCACTA at -20 (score 5.2). Genes: VV1_2646 (VF_1277): ABC-type multidrug transport system, ATPase and permease component; pqiA (VF_1276): Paraquat-inducible protein A; pqiB (VF_1275): Paraquat-inducible protein B.
- tonB-hmu-exbB-hmu-exbD-hmu-hmuT-hmuU-hmuV. Site: AATTGATAATTGATCTCATTA at -65 (score 5.7). Genes: tonB-hmu (VF_1225): Periplasmic protein TonB involved in hemin uptake; exbB-hmu (VF_1224): TonB system transport protein ExbB involved in hemin uptake; exbD-hmu (VF_1223): TonB system transport protein ExbD involved in hemin uptake; hmuT (VF_1222): Hemin ABC transporter, periplasmic hemin-binding protein; hmuU (VF_1221): Hemin ABC transporter, permease component; hmuV (VF_1220): Hemin ABC transporter, ATP-binding subunit.
- COG3016. Sites: TACTGAGAATGATTCTTATTT at -82 (score 5.5); TATTTATATTGATAATCATTT at -66 (score 4.7); TATTGATAATCATTTCCATTT at -60 (score 5.5). Genes: COG3016 (VF_A0756): Conserved hypothetical iron-regulated protein.
- VV21178-VV21177-VCA0003. Sites: TGATAATAATGATAATCATTA at -44 (score 5); TAATGATAATCATTATCTTTC at -38 (score 5.3). Genes: VV21178 (VF_A0200): ABC-type dipeptide/oligopeptide/nickel transport system, ATPase component; VV21177 (VF_A0199): ABC-type oligopeptide transport system, ATPase component; VCA0003 (VF_A0198): Conesrved hypothetical protein.
- iucA-iucB-iucC-iucD-iutA. Sites: GAATACGGATTTTTATCATTT at -62 (score 4.5); TAATGAGAATCATTAGCATTC at -52 (score 5.5). Genes: iucA (VF_A0161): aerobactin siderophore biosynthesis protein IucA; iucB (VF_A0162): aerobactin siderophore synthesis protein IucB; iucC (VF_A0163): aerobactin siderophore biosynthesis protein IucC; iucD (VF_A0164): aerobactin siderophore biosynthesis protein IucD; iutA (VF_A0165): Aerobactin siderophore receptor IutA,TonB-dependent.
- ptrB-hutR-VCA0065-VCA0066-VCA0067. Sites: AAATGAAAATGATAATTGATC at -85 (score 4.4); AAATGATAATTGATCTCATTC at -79 (score 5.5). Genes: ptrB (VF_A0333): Protease II (EC 3.4.21.83); hutR (VF_A0332): TonB-dependent heme receptor HutR; VCA0065 (VF_A0331): Hypothetical with regulatory P domain of a subtilisin-like proprotein convertase; VCA0066 (VF_A0330): Hypothetical protein in cluster with HutR, VCA0066 homolog; VCA0067 (VF_A0329): Hypothetical protein in cluster with HutR, VCA0067 homolog.
- nrfB-nfrC-nrfD. Site: TATTAAGAATGATTCTTATTT at -264 (score 5.6). Genes: nrfB (VF_1553): Cytochrome c-type protein NrfB precursor; nfrC (VF_1552): Putative nitrite reductase, Fe-S protein (NrfC); nrfD (VF_1551): Putative nitrate reductase, formate dependent (NrfD).
- vctP-vctD-VF_A0825-vctC-VIBHAR_06920. Sites: TAATAATAACCATTTTCATTA at -65 (score 5.6); AAATACGAATAGTTATCACTT at -34 (score 5.4). Genes: vctP (VF_A0827): ferric anguibactin-binding protein; vctD (VF_A0826): ferric anguibactin transport system permease protein FatD; VF_A0825: ferric anguibactin transport system permease protein FatC; vctC (VF_A0824): ferric anguibactin transport ATP-binding protein; VIBHAR_06920 (VF_A0823): Siderophore-interacting protein ViuB.
- feoA-feoB-feoC. Site: AAATAATAATGATTCTCACTA at -35 (score 5.7). Genes: feoA (VF_0833): Ferrous iron transport protein A; feoB (VF_0834): Ferrous iron transport protein B; feoC (VF_0835): Ferrous iron transport protein C.
- fbpA-fbpB-fbpC. Sites: TATTGATAATTATTATTATTA at -53 (score 5.9); TAATTATTATTATTACCATTT at -47 (score 4.9). Genes: fbpA (VF_2151): Ferric iron ABC transporter, iron-binding protein; fbpB (VF_2150): Ferric iron ABC transporter, permease protein; fbpC (VF_2149): Ferric iron ABC transporter, ATP-binding protein.
- frdA-frdB-frdC-frdD. Site: CAATAAGAATCATTATCACTT at -298 (score 5.3). Genes: frdA (VF_2334): fumarate reductase, flavoprotein subunit; frdB (VF_2335): fumarate reductase, iron-sulfur protein; frdC (VF_2336): fumarate reductase, 15 kDa hydrophobic protein; frdD (VF_2337): fumarate reductase, 13 kDa hydrophobic protein.

Regulon: Fur regulon
Biological process: Iron homeostasis
Effector: Iron ion, (Fe2+)
Regulator family: FUR
Regulator locus tag: VF_0810
Regulog: Fur - Vibrionales
